A KEGG ortholog group

## Functional classification
- KEGG Orthology (KO) > Not Included in Pathway or Brite > Unclassified: metabolism > Enzymes with EC numbers
- Enzymes > 2. Transferases > 2.5  Transferring alkyl or aryl groups, other than methyl groups > 2.5.1  Transferring alkyl or aryl groups, other than methyl groups (only sub-subclass identified to date) > 2.5.1.145  this ortholog

Name of this ortholog: phosphatidylglycerol---prolipoprotein diacylglyceryl transferase
KEGG ortholog K13292
Symbol: lgt, umpA
EC: 2.5.1.145

## Genes in model organisms
- Escherichia coli K-12 MG1655: lgt
- Bacillus subtilis subsp. subtilis 168: lgt
- Mycobacterium tuberculosis H37Rv: lgt
- Pseudomonas aeruginosa PAO1: lgt
- Synechocystis sp. PCC 6803: lgt

## Cross-references
- COG: COG0682
- GO: 0008961

## References
- Sankaran K and Wu HC. Lipid modification of bacterial prolipoprotein. Transfer of diacylglyceryl moiety from phosphatidylglycerol. J Biol Chem 269:19701-6 (1994) PMID:8051048
